HINT1 pathway
Homo sapiens pathway, WikiPathways WP5523
Classified as: Charcot-Marie-Tooth disease; disease pathway

HINT1 is a protein that can be mutated in charcot marie tooth disease.

Interactions (the order is not curated; it follows the arrows of the diagram):
1. AP1 complex:NFATC2:FOS:JUN complex => AP1 complex:NFATC2:FOS:JUN complex (inhibited by SH3RF1:MAPK9 complex; PMID 17510397)
2. HINT1 stimulates CCNH:CDK7:TFIIH complex:MAT1 (MNAT1):TF2H5 (GTF2H5):TF2H3 (GTF2H3):TF2H2 (GTF2H2):TF2H4 (GTF2H4):TF2H1 (GTF2H1):ERCC3:ERCC2 complex (PMID 28007994)
3. HINT1 -| NFκB1 (NFKB1) (PMID 19089909)
4. HINT1 -| USF2 (PMID 19089909)
5. HINT1 modifies SH3RF1:MAPK9 complex (PMID 17510397)
6. HINT1 => 5'-AMP:HINT1 complex (bound by 3'-lysyl-AMP; PMID 28007994, 21316334)
7. HINT1 -| MITF (PMID 22329685, 17510397)
8. HINT1 binds RUVB1 (RUVBL1) (PMID 16014379)
9. HINT1 binds RUVB2 (RUVBL2) (PMID 16014379)
10. HINT1 modifies RUVB2 (RUVBL2):RUVB1 (RUVBL1) complex (PMID 16014379)
11. USF2 stimulates NFκB1 (NFKB1) (PMID 19089909)
12. 5'-AMP:HINT1 complex stimulates [tRNA Aminoacylation] (PMID 28007994)
13. RUVB2 (RUVBL2):RUVB1 (RUVBL1) complex -| TCF4:CTNNB1 complex (PMID 19089909)
14. ATP => 3'-lysyl-AMP (catalysed by KARS1; PMID 21316334)
15. Lysine => 3'-lysyl-AMP (catalysed by KARS1; PMID 21316334)
16. Guanosine 5'-monophosphorothioate -> Guanosine 5'-monophosphorothioate (catalysed by HINT1; PMID 20940308, 28007994)
17. Guanosine 5'-monophosphorothioate stimulates [ATP-sensitive potassium channels pathway] (PMID 28007994)

Genes and proteins (24): CCNH, TCF4, NFKB1, CTNNB1, CDK7, NFATC2, FOS, KARS1, USF2, MITF, HINT1, JUN, SH3RF1, MAPK9, RUVBL2, RUVBL1, MNAT1, GTF2H5, GTF2H3, GTF2H2, GTF2H4, GTF2H1, ERCC3, ERCC2

Metabolites: Guanosine 5'-monophosphorothioate, 5'-AMP, 3'-lysyl-AMP, ATP, Lysine

Linked pathways: tRNA Aminoacylation; ATP-sensitive potassium channels pathway
Notes on components:
- CCNH: "Cyclin H" originally
References:
- Martin J et al. (2011) Hit proteins, mitochondria and cancer. Biochim Biophys Acta. PMID 21316334
- Peeters K et al. (2017) Axonal neuropathy with neuromyotonia: there is a HINT. Brain. PMID 28007994
- Ozga M et al. (2010) Histidine triad nucleotide-binding protein 1 (HINT-1) phosphoramidase transforms nucleoside 5'-O-phosphorothioates to nucleoside 5'-O-phosphates. J Biol Chem. PMID 20940308
- Wang L et al. (2007) Hint1 inhibits growth and activator protein-1 activity in human colon cancer cells. Cancer Res. PMID 17510397
- Weiske J et al. (2005) The histidine triad protein Hint1 interacts with Pontin and Reptin and inhibits TCF-beta-catenin-mediated transcription. J Cell Sci. PMID 16014379
- Wang J et al. (2012) Side chain independent recognition of aminoacyl adenylates by the Hint1 transcription suppressor. J Phys Chem B. PMID 22329685
- Wang L et al. (2009) HINT1 inhibits beta-catenin/TCF4, USF2 and NFkappaB activity in human hepatoma cells. Int J Cancer. PMID 19089909